OptFlux repository model AraGEM: Sucrose transporter
Organism: Arabidopsis thaliana
1 reaction and 1 gene.

1. TCV4
   Sucrose_c [cytosol] ⇌ Sucrose_v [vacuole]
   Genes: SUT4